Pathway figure: Association between NOX1 and NOX2 and the invasive phenotype of colon cancer
Paper: NOX Family: Regulators of Reactive Oxygen Species Balance in Tumor Cells. Bin Xiong, et al. FASEB J. 2025 Apr 23;39(8). PMC12017260, F3
Candidate Homo sapiens genes, from OCR of the figure and alias matching: DECR1, MMP7, CYBA, CYBB, DUOX1, DUOX2, NCF1, NCF2, NCF4, NOX1, NOX3, NOX4, NOX5, RAC1, PRKAA1, PRKAA2, PRKAB1, PRKAB2, PRKAG1, PRKAG2, PRKAG3, HADHA, PLAT, NAA10

Caption: Association between NOX1 and NOX2 and the invasive phenotype of colon cancer. (A)Less aggressive human colon cancer cells, such as HT29 and Caco‐2, showed high levels of NOX1 expression and low levels of matrix metalloproteinase (MMP‐7) expression, along with elevated phosphorylation of AMP‐activated protein kinase (AMPK). Upon treatment with 12‐O‐tetradecanoylphorbol‐13‐acetate (TPA), these cells exhibited an induction of NOX2 expression that surpassed that of NOX1. This increase was accompanied by enhanced ROS production and a corresponding rise in MMP‐7 expression, as well as a decrease in AMPK phosphorylation. These changes were similar to the conditions observed in highly aggressive human colon cancer cells, like SW620 and HCT116. (B) In contrast, highly aggressive human colon cancer cells, such as SW620 and HCT116, showed higher NOX2 expression than NOX1, along with high MMP‐7 expression and decreased AMPK phosphorylation. Treatment with specific NOX2 small interfering RNA (siRNA) revealed that NOX1 expression was higher than NOX2, leading to a reduction in ROS generation and a corresponding decrease in MMP‐7 expression, while AMPK phosphorylation increased. This treatment effectively abolished the highly invasive phenotype induced by TPA in HT29 cells, indicating that NOX2‐derived ROS production induces an invasive phenotype. In addition, a negative correlation was observed between AMPK activity and MMP‐7 expression in colon cancer cells. The ROS produced by NOX regulate the AMPK/MMP‐7 pathway, which can modulate gene expression in tumor cells, thereby enhancing their proliferative and invasive capabilities. This is illustrated in Figure 2
